Biotin biosynthesis in Campylobacter concisus (strain 13826)

Class: Cofactor biosynthesis

Sub-pathway: biotin from 7,8-diaminononanoate
Step 2 of 2: Biotin synthase, gene bioB (Ccon26_17860), UniProt A7ZFR4, EC 2.8.1.6
  (4R,5S)-dethiobiotin + (sulfur carrier)-SH + 2 reduced [2Fe-2S]-[ferredoxin] + 2 S-adenosyl-L-methionine = (sulfur carrier)-H + biotin + 2 5'-deoxyadenosine + 2 L-methionine + 2 oxidized [2Fe-2S]-[ferredoxin] [RHEA:22060]
  Cofactors: [4Fe-4S] cluster, [2Fe-2S] cluster
  Evidence for the pathway: by sequence model
